Ptprf (MGI:MGI:102695)
GO-CAM causal activity model. Organism: Mus musculus.

Annotated activities:
- Ptprf has chondroitin sulfate proteoglycan binding; input Vcan [PMID 21976490]
- Ptprf acts causally upstream of or within regulation of neuron projection development [PMID 21976490]
- Ptprf acts causally upstream of or within regulation of axon regeneration [PMID 21976490]
- Ptprf acts causally upstream of or within neuron projection regeneration [PMID 11438588]
- Ptprf has phosphoprotein phosphatase activity [PMID 21976490]
- Ptprf has protein-containing complex binding [PMID 23791195]
Other statements:
- Ptprf (located in neuron projection) [PMID 21976490]
- Ptprf (located in neuronal cell body) [PMID 21976490]